CDP-diacylglycerol biosynthesis in Mycobacterium leprae (strain TN)

Class: Phospholipid metabolism

Sub-pathway: CDP-diacylglycerol from sn-glycerol 3-phosphate
Step 1 of 3: Glycerol-3-phosphate acyltransferase, gene plsB (ML1246), UniProt Q9X7B0, EC 2.3.1.15
  sn-glycerol 3-phosphate + an acyl-CoA = a 1-acyl-sn-glycero-3-phosphate + CoA [RHEA:15325]
  Location: Cell membrane; Peripheral membrane protein; Cytoplasmic side
Step 3 of 3: Phosphatidate cytidylyltransferase, gene cdsA (ML1589), UniProt Q9CBU1, EC 2.7.7.41
  a 1,2-diacyl-sn-glycero-3-phosphate + CTP + H(+) => a CDP-1,2-diacyl-sn-glycerol + diphosphate [RHEA:16229]
  Location: Cell membrane; Multi-pass membrane protein
  Function: Transferase that catalyzes the synthesis of a CDP-diacylglycerol (CDP-DAG), the activated form of a phosphatidate.
  Evidence for the pathway: by similarity
